A drug

## Efficacy
- Antineoplastic

The drug described above: Plusonermin (JAN)
KEGG drug D09836

## Cross-references
- PubChem: 124490575
